Organism: Homo sapiens
Source: UniProt tissue, tissue

Members (2):
1. GPR173, SMIM20

Category: Granulosa cells of follicles that have passed the primary stage